# FruR regulon

Organism: Lactobacillus johnsonii NCC 533
Source: RegPrecise 3
Regulator type: Transcription factor
Regulation mode: repressor
Size: 3 genes in 1 operons
Method: comparative genomics reconstruction; positions are relative to the first gene's start codon

Regulated operons:
Operon fruR-fruB-fruA
  Sites: TGACTAATATTGAATGAATA at -95 (score 5.3); TGAATGAATATGAATGATTT at -85 (score 6.2)
  fruR (LJ0570): Fructose utilization transcriptional regulator FruR, DeoR family
  fruB (LJ0571): 1-phosphofructokinase (EC 2.7.1.56)
  fruA (LJ0572): Fructose-specific PTS, EIIABC component (EC 2.7.1.69)

Biological process: Fructose utilization
Effector: Fructose-6-phosphate
Regulator family: DeoR
Regulator locus tag: LJ0570
Regulog: FruR - Lactobacillaceae
